Organism: Homo sapiens

Regulation collected from pathway and interaction resources:
Binding partners, no direction known: CUL1 [HINT, HPRD, InnateDB, IntAct, SPIKE; PMID 14603323, 23108047, 21145461]; SKP1 [HINT, HPRD, IntAct, Lit-BM-17, SPIKE; PMID 10531035, 10531037, 11238952, 15070733, 20596027, 22632967, 33961781, 19398581, 22388891, 26087183, 27705803, 16189514]

Intercellular roles and location: intracellular, transmembrane

Target: FBXW2
Identifier: Q9UKT8
Protein name: F-box/WD repeat-containing protein 2